Relations of Homo sapiens CFAP53 in Comparative Toxicogenomics Database, through Pathway Commons
Gene-to-gene relations here were derived automatically, often by joining two papers through a shared chemical. They need not mean that one gene acts on the other.

CFAP53 is affected by Aflatoxin B2 alpha [PMID 30157460]; CGP 52608 [PMID 28238834]; Copper [PMID 24690739]; Lactic Acid [PMID 30851411]; N(alpha)-methyl-L-tryptophan [PMID 31054353]; S-(1,2-dichlorovinyl)-L-cysteine [PMID 35811015]; Zinc deficiency [PMID 18593933]; acrylamide [PMID 32763439]; aflatoxin B1 [PMID 28458013]; all-trans-retinoic acid [PMID 23724009]; aristolochic acid A [PMID 33212167]; benzo[a]pyrene [PMID 27901495]; bisphenol A [PMID 22576693, 25181051, 26063408, 31715268, 32622090]; cisplatin [PMID 27392435]; copper(II) sulfate [PMID 19549813]; disulfiram [PMID 24690739]; methyl methanesulfonate [PMID 23649840]; methylisothiazolinone [PMID 31629900]; ochratoxin A [PMID 29098329].
CFAP53 is in a complex with RORA.